Pathway: polypeptide chain elongation
Organism: Ehrlichia chaffeensis (strain ATCC CRL-10679 / Arkansas)

Class: Protein biosynthesis

Member: Elongation factor P, gene efp (ECH_0777), UniProt Q2GG58
  Location: Cytoplasm
  Function: Involved in peptide bond synthesis. Stimulates efficient translation and peptide-bond synthesis on native or reconstituted 70S ribosomes in vitro. Probably functions indirectly by altering the affinity of the ribosome for aminoacyl-tRNA, thus increasing their reactivity as acceptors for peptidyl transferase.
  Evidence for the pathway: by sequence model
